Relations of Homo sapiens TC2N in Comparative Toxicogenomics Database, through Pathway Commons
Gene-to-gene relations here were derived automatically, often by joining two papers through a shared chemical. They need not mean that one gene acts on the other.

TC2N has its expression controlled by NOG [PMID 27188386].
TC2N is affected by 17beta-estradiol [PMID 20660070]; 2,3,7,8-tetrachlorodibenzodioxine [PMID 20106945]; 4,4'-sulfonyldiphenol [PMID 31601247]; CGP 52608 [PMID 28238834]; Lactic Acid [PMID 30851411]; S-(1,2-dichlorovinyl)-L-cysteine [PMID 35811015]; aflatoxin B1 [PMID 27153756, 30157460]; aflatoxin M1 [PMID 30928695]; aldehyde [PMID 25014914]; aristolochic acid A [PMID 33212167]; arsenite(3-) [PMID 22959463]; belinostat [PMID 26272509, 27188386]; benzo[a]pyrene [PMID 27901495]; butanal [PMID 26079696]; coumestrol [PMID 19167446]; daidzein [PMID 27424125]; daidzein 7-O-beta-D-glucoside [PMID 27424125]; dorsomorphin [PMID 27188386]; entinostat [PMID 26272509, 27188386]; genistein [PMID 27424125]; genistein 7-O-beta-D-glucoside [PMID 27424125]; glycitein [PMID 27424125]; glycitin [PMID 27424125]; lead(0) [PMID 28903495]; lipopolysaccharide [PMID 35811015].
TC2N is affected by mercury dibromide [PMID 27188386]; nickel atom [PMID 25583101]; panobinostat [PMID 27188386]; pentanal [PMID 26079696]; phenylmercury acetate [PMID 27188386]; progesterone [PMID 20660070]; propanal [PMID 26079696]; trichostatin A [PMID 24935251]; valproic acid [PMID 23179753, 24383497, 24935251, 26272509, 27188386, 28001369 and 1 more].
TC2N is in a complex with RORA.